Curated chemical-gene interactions, Comparative Toxicogenomics Database
Organism: Rattus norvegicus

The compound results in increased expression of mRNA:
- Akr1c14, Cyp1a1, Cyp1b1 (PMID 18205319)

The compound results in increased activity of protein:
- Ahr (PMID 18205319)

Compound: 4-methylbenz(a)anthracene (MeSH C040143)
